kirrel3l (ZFIN:ZDB-GENE-070831-1)
GO-CAM causal activity model. Organism: Danio rerio.

Annotated activities:
- kirrel2 acts causally upstream of or within glomerular basement membrane development [mutant phenotype: PMID 20233749]
- kirrel2 acts causally upstream of or within pronephric duct development [mutant phenotype: PMID 20233749]
- kirrel2 acts causally upstream of or within podocyte development [mutant phenotype: PMID 20233749]
- kirrel2 acts causally upstream of or within myoblast fusion [mutant phenotype: PMID 17529975]
- kirrel2 acts causally upstream of or within pronephric glomerulus development [mutant phenotype: PMID 22099175]
- kirrel2 acts causally upstream of or within brain development [mutant phenotype: PMID 22099175]
Other statements:
- kirrel2 (located in plasma membrane) [direct assay: PMID 17529975]